T-lymphoma invasion and metastasis-inducing protein 1
KEGG ortholog K05731
Symbol: TIAM1

Pathways
- Ras signaling pathway (map04014)
- Rap1 signaling pathway (map04015)
- cAMP signaling pathway (map04024)
- Chemokine signaling pathway (map04062)
- Tight junction (map04530)
- Regulation of actin cytoskeleton (map04810)
- Proteoglycans in cancer (map05205)

Diseases
- Syndromic neurodevelopmental disorder (H02459)

Genes in model organisms
- Homo sapiens (human): TIAM1
- Mus musculus (house mouse): Tiam1
- Rattus norvegicus (rat): Tiam1
- Danio rerio (zebrafish): tiam1b, tiam1a

References
- Minard ME et al. The role of the guanine nucleotide exchange factor Tiam1 in cellular migration, invasion, adhesion and tumor progression. Breast Cancer Res Treat 84:21-32 (2004) doi:10.1023/B:BREA.0000018421.31632.e6
- Shepherd TR et al. The Tiam1 PDZ domain couples to Syndecan1 and promotes cell-matrix adhesion. J Mol Biol 398:730-46 (2010) doi:10.1016/j.jmb.2010.03.047
- Habets GG et al. Identification of an invasion-inducing gene, Tiam-1, that encodes a protein with homology to GDP-GTP exchangers for Rho-like proteins. Cell 77:537-49 (1994) PMID:7999144
